MNXR161809: Phospholipid: diacylglycerol acyltransferase (18:1(9Z)/16:1(9Z)/16:1(9Z))

Reaction: 1-20:5(5Z,8Z,11Z,14Z,17Z)-2-lysophosphatidylcholine + Triacylglycerol (18:1(9Z)/16:1(9Z)/16:1(9Z)) = Phosphatidylcholine(20:5(5Z,8Z,11Z,14Z,17Z)/16:1(9Z)) + 1,2-Diacyl-sn-glycerol (1-(9Z)-octadecenoyl,2-(9Z)-hexadecenoyl, 18:1(9Z)/16:1(9Z))
Not balanced or not checked.
Compounds:
- 1-20:5(5Z,8Z,11Z,14Z,17Z)-2-lysophosphatidylcholine (MNXM1091654; biggM:1agpc205)
- Triacylglycerol (18:1(9Z)/16:1(9Z)/16:1(9Z)) (MNXM1094216; biggM:tag1819Z1619Z1619Z)
- Phosphatidylcholine(20:5(5Z,8Z,11Z,14Z,17Z)/16:1(9Z)) (MNXM1093795; biggM:pc205n31619Z)
- 1,2-Diacyl-sn-glycerol (1-(9Z)-octadecenoyl,2-(9Z)-hexadecenoyl, 18:1(9Z)/16:1(9Z)) (MNXM147343; biggM:12dgr1819Z1619Z)

The same reaction in each source database:
- BiGG PLDAGAT_OLE_HDE_HDE_PC_6_c (Phospholipid: diacylglycerol acyltransferase (18:1(9Z)/16:1(9Z)/16:1(9Z))): 1-20:5(5Z,8Z,11Z,14Z,17Z)-2-lysophosphatidylcholine + Triacylglycerol (18:1(9Z)/16:1(9Z)/16:1(9Z)) = 1,2-Diacyl-sn-glycerol (1-(9Z)-octadecenoyl,2-(9Z)-hexadecenoyl, 18:1(9Z)/16:1(9Z)) + Phosphatidylcholine(20:5(5Z,8Z,11Z,14Z,17Z)/16:1(9Z))
